Trimetrexate (USAN/INN)
KEGG drug D06238

## Properties
* Formula: C19H23N5O3
* Exact mass: 369.1801
* Mol weight: 369.42

## Efficacy
* Antineoplastic, Antimetabolite

## Targets
* DHFR

## Pathways of the targets
* One carbon pool by folate (hsa00670)
* Folate biosynthesis (hsa00790)

## Class
* Antineoplastic
* DG02018  Antimetabolite
* DG01978  Folic acid analog
* DG01930  Dihydrofolate reductase inhibitor

## Classification
* Anatomical Therapeutic Chemical (ATC) classification > P ANTIPARASITIC PRODUCTS, INSECTICIDES AND REPELLENTS > P01 ANTIPROTOZOALS > P01A AGENTS AGAINST AMOEBIASIS AND OTHER PROTOZOAL DISEASES > P01AX Other agents against amoebiasis and other protozoal diseases > P01AX07 Trimetrexate
* Drug groups > Antineoplastic > DG02018  Antimetabolite > DG01978  Folic acid analog > DG01930  Dihydrofolate reductase inhibitor > DG01013  Trimetrexate
* Target-based classification of drugs > Enzymes > Oxidoreductases (EC1) > Dihydrofolate reductase > DHFR
* Antimicrobials > Antiparasitics > Agents against Amebiasis and other antiprotozoals > Others

## Comment
* Same as: C11154
* ATC code: P01AX07
* Chemical structure group: DG01013

## Cross-references
* CAS: 52128-35-5
* PubChem: 47207896
* PDB-CCD: TMQ[PDBj]
* LigandBox: D06238
* NIKKAJI: J22.060D
